A KEGG ortholog group

Functional classification:
- KEGG Orthology (KO) > Brite Hierarchies > Protein families: signaling and cellular processes > Transporters
- Transporters > Other transporters > Electrochemical potential-driven transporters

Name of this ortholog: trehalose monomycolate/heme transporter
KEGG ortholog K20470
Symbol: mmpL3

Genes in model organisms:
- Mycobacterium tuberculosis H37Rv: mmpL3

Cross-references:
- COG: COG1033
- TC: 2.A.6.5.6

References:
- Owens CP et al. The Mycobacterium tuberculosis secreted protein Rv0203 transfers heme to membrane proteins MmpL3 and MmpL11. J Biol Chem 288:21714-28 (2013) doi:10.1074/jbc.M113.453076
- Tahlan K et al. SQ109 targets MmpL3, a membrane transporter of trehalose monomycolate involved in mycolic acid donation to the cell wall core of Mycobacterium tuberculosis. Antimicrob Agents Chemother 56:1797-809 (2012) doi:10.1128/AAC.05708-11
